Pathway figure: The molecular mechanism involved in miR‐372 and PBK regulating NPC through p53 signaling pathway
Paper: MicroRNA‐372 enhances radiosensitivity while inhibiting cell invasion and metastasis in nasopharyngeal carcinoma through activating the PBK‐dependent p53 signaling pathway. Zhe Wang, et al. Cancer Med. 2019 Feb;8(2):712-728. PMC6382924, F8

Caption: The molecular mechanism involved in miR‐372 and PBK regulating NPC through p53 signaling pathway. Over‐expressed miR‐372 promotes radiosensitivity while inhibits invasion and metastasis in NPC. MiR‐372 over‐expression could inhibit PBK expression and then activate the p53 signaling pathway, thus enhancing radiosensitivity while suppressing invasion and metastasis in NPC; miR‐372, microRNA‐372; NPC, nasopharyngeal carcinoma; PBK, PDZ‐binding kinase
